Reaction: Cyanidin 3-O-beta-D-glucoside + 1-O-(4-hydroxy-3-methoxybenzoyl)-beta-D-glucose = cyanidin 3,5-di-O-beta-D-glucoside + vanillate
Not balanced or not checked.

The same reaction in each source database:
- SABIO-RK: Cyanidin 3-O-beta-D-glucoside + 1-O-Vanilloyl-beta-D-glucose = Vanillate + Cyanin

Names: cyanidin 3-O-glucoside 5-O-glucosyltransferase (acyl-glucose); cyanidin 3-O-glucoside 7-O-glucosyltransferase (acyl-glucose)
EC numbers: 2.4.1.299 (cyanidin 3-O-glucoside 5-O-glucosyltransferase (acyl-glucose)); 2.4.1.300 (cyanidin 3-O-glucoside 7-O-glucosyltransferase (acyl-glucose))
Source identifiers: SABIO-RK 14375
MetaNetX MNXR172254
